A KEGG ortholog group

[Pathways]
  Endocrine resistance (map01522)
  FoxO signaling pathway (map04068)
  Cell cycle (map04110)
  p53 signaling pathway (map04115)
  PI3K-Akt signaling pathway (map04151)
  AMPK signaling pathway (map04152)
  Cellular senescence (map04218)
  Wnt signaling pathway (map04310)
  Hedgehog signaling pathway (map04340)
  Apelin signaling pathway (map04371)
  Hippo signaling pathway (map04390)
  Focal adhesion (map04510)
  Integrin signaling (map04518)
  Tight junction (map04530)
  JAK-STAT signaling pathway (map04630)
  map04900 (map04900)
  Prolactin signaling pathway (map04917)
  Thyroid hormone signaling pathway (map04919)
  Oxytocin signaling pathway (map04921)
  AGE-RAGE signaling pathway in diabetic complications (map04933)
  Cushing syndrome (map04934)
  Alcoholic liver disease (map04936)
  Hepatitis C (map05160)
  Measles (map05162)
  Human cytomegalovirus infection (map05163)
  Human papillomavirus infection (map05165)
  Human T-cell leukemia virus 1 infection (map05166)
  Kaposi sarcoma-associated herpesvirus infection (map05167)
  Epstein-Barr virus infection (map05169)
  Pathways in cancer (map05200)
  Viral carcinogenesis (map05203)
  Proteoglycans in cancer (map05205)
  MicroRNAs in cancer (map05206)
  Chemical carcinogenesis - receptor activation (map05207)
  Colorectal cancer (map05210)
  Pancreatic cancer (map05212)
  Endometrial cancer (map05213)
  Glioma (map05214)
  Prostate cancer (map05215)
  Thyroid cancer (map05216)
  Melanoma (map05218)
  Bladder cancer (map05219)
  Chronic myeloid leukemia (map05220)
  Acute myeloid leukemia (map05221)
  Small cell lung cancer (map05222)
  Non-small cell lung cancer (map05223)
  Breast cancer (map05224)
  Hepatocellular carcinoma (map05225)
  Gastric cancer (map05226)
  Viral myocarditis (map05416)

[Diseases]
  Hairy cell leukemia (H00006)
  Multiple myeloma (H00010)
  Oral cancer (H00016)
  Esophageal cancer (H00017)
  Colorectal cancer (H00020)
  Breast cancer (H00031)
  Laryngeal cancer (H00055)
  von Hippel-Lindau syndrome (H00559)
  Mantle cell lymphoma (H01464)

This ortholog is G1/S-specific cyclin-D1.
KEGG ortholog K04503
Symbol: CCND1

[Genes in model organisms]
  Homo sapiens (human): CCND1
  Mus musculus (house mouse): Ccnd1
  Rattus norvegicus (rat): Ccnd1
  Danio rerio (zebrafish): ccnd1

[References]
  Motokura T et al. A novel cyclin encoded by a bcl1-linked candidate oncogene. Nature 350:512-5 (1991) PMID:1826542
